TBC1D12 (Homo sapiens): relations recorded in Comparative Toxicogenomics Database

TBC1D12 is affected by (-)-epigallocatechin 3-gallate [PMID 22079256]; Lactic Acid [PMID 30851411]; N(alpha)-methyl-L-tryptophan [PMID 31054353]; Resveratrol [PMID 23557933]; Vincristine [PMID 23649840]; benzo[a]pyrene [PMID 27901495]; butanal [PMID 26079696]; cobalt dichloride [PMID 19376846]; dicrotophos [PMID 28302478]; folic acid [PMID 21867686]; formaldehyde [PMID 20655997]; hydrogen peroxide [PMID 20044591]; lead(0) [PMID 28903495]; melphalan [PMID 22363485]; methylarsonous acid [PMID 23487506]; methylmercury chloride [PMID 28001369]; paracetamol [PMID 22230336]; potassium chromate [PMID 22079256]; trichostatin A [PMID 24935251]; urethane [PMID 28818685]; valproic acid [PMID 24935251, 25979313].